Curated chemical-gene interactions, Comparative Toxicogenomics Database
Organism: Danio rerio

Effects on cell and tissue processes:
- [acetochlor affects regulation of lipid metabolic process] which results in increased abundance of the compound, in Embryo, Nonmammalian (PMID 39240656)

Compound: Ceramides (MeSH D002518)
